RNF114: innate immunity interactions
Curated in InnateDB. Organism: Homo sapiens.

- RNF114 physically interacts with UBC (physical interaction). protein array, PMID 19285159; pull down, PMID 19285159; pull down, PMID 18364390; enzymatic study, PMID 21571784
- RNF2 interacts with RNF114 (physical association). coimmunoprecipitation, epithelial cell, prostate gland, PMID 24457600; affinity chromatography technology, PMID 24457600
- SUZ12 interacts with RNF114 (physical association). anti bait coimmunoprecipitation, epithelial cell, prostate gland, PMID 24457600; affinity chromatography technology, PMID 24457600
- UBC interacts with RNF114 (physical association). pull down, epithelial cell, embryonic kidney cell line, PMID 19285159; affinity chromatography technology, PMID 21987572; affinity chromatography technology, PMID 16196087; affinity chromatography technology, PMID 19285159; affinity chromatography technology, PMID 21890473; affinity chromatography technology, PMID 22505724; affinity chromatography technology, PMID 21906983; affinity chromatography technology, PMID 21963094; affinity chromatography technology, PMID 21139048; affinity chromatography technology, PMID 23000965; affinity chromatography technology, PMID 25015289; affinity chromatography technology, PMID 25165885